tRNA cytosine (cpd17470) in ModelSEED biochemistry

formula C19H26N3O20P3R2, charge -4

KEGG C17325

Consumed in:
- S-Adenosyl-L-methionine + tRNA cytosine <=> S-Adenosyl-homocysteine + H+ + tRNA containing 5-methylcytosine (rxn14141, EC 2.1.1.202, 2.1.1.203)
- H2O + H+ + tRNA cytosine <=> NH3 + tRNA uridine (rxn40091, EC 3.5.4.35)